A compound

## Properties
- Formula: C12H7NO4
- Exact mass: 229.0375
- Mol weight: 229.19

This compound is Resazurin.
KEGG compound C11178

## Cross-references
- CAS: 550-82-3
- PubChem: 13359
- ChEBI: 8806
- NIKKAJI: J13.744H
